Citrulline
Canis lupus familiaris, Comparative Toxicogenomics Database, MeSH D002956

Effects on cell and tissue processes:
- [Polychlorinated Biphenyls affects citrulline biosynthetic process] which results in decreased abundance of Citrulline, in Brain (PMID 31195005)
- [[Polychlorinated Biphenyls co-treated with Phenobarbital] affects citrulline biosynthetic process] which results in decreased abundance of Citrulline, in Brain (PMID 31195005)
